RGPD6 (Homo sapiens): relations recorded in PhosphoSitePlus

RGPD6 has its phosphorylation controlled by CDK1 [PMID 18234856, 18452278, 18669648, 19276368, 19664995, 19690332 and 7 more].